CCR5

Organism: Homo sapiens
Source: NetPath / Institute of Bioinformatics

Steps (the source gives no order):

Reaction 1: Binding
Participants: PTK2B, PTPN6
Takes place in: cytoplasm
Evidence (PubMed): 10747947

Reaction 2: Binding
Participants: CCR5, C5AR1
Takes place in: plasma membrane
Evidence (PubMed): 16144840

Reaction 3: Binding
Participants: PTPN11, GRB2
Takes place in: cytoplasm
Evidence (PubMed): 10747947

Reaction 4: Binding
Participants: GNAI3, CCR5
Takes place in: cytoplasm
Evidence (PubMed): 15251452

Reaction 5: Binding
Participants: CCR5, JAK1
Takes place in: cytoplasm
Evidence (PubMed): 10037796

Reaction 6: Binding
Participants: CD4:CCR5, CCL4
Takes place in: plasma membrane
Where:
  CD4:CCR5 = complex of CD4, CCR5
Evidence (PubMed): 12531905

Reaction 7: Binding
Participants: JAK3, LCK
Takes place in: cytoplasm
Evidence (PubMed): 11278738

Reaction 8: Binding
Participants: GNAI1, CCR5
Takes place in: cytoplasm
Evidence (PubMed): 15251452

Reaction 9: Binding
Participants: CCL11, CCR5
Takes place in: plasma membrane
Evidence (PubMed): 10477718

Reaction 10: Binding
Participants: ADRBK1 (GRK2), CCR5
Takes place in: cytoplasm
Evidence (PubMed): 10085131

Reaction 11: Binding
Participants: CCL3, CCR5
Takes place in: extracellular region
Evidence (PubMed): 16600437

Reaction 12: Binding
Participants: CCR5
Takes place in: plasma membrane
Evidence (PubMed): 16144840, 10037796

Reaction 13: Binding
Participants: SYK, PTK2B
Takes place in: cytoplasm
Evidence (PubMed): 10747947

Reaction 14: Binding
Participants: STAT1, STAT3
Takes place in: Nucleus
Evidence (PubMed): 9417081

Reaction 15: Binding
Participants: PTPN6, SYK
Takes place in: cytoplasm
Evidence (PubMed): 10747947

Reaction 16: Transport
ARRB1 [cytoplasm] -> ARRB1 [plasma membrane]
Evidence (PubMed): 12065593, 16144840

Reaction 17: Transport
RELA [cytoplasm] -> RELA [Nucleus]
Evidence (PubMed): 19682436

Reaction 18: Binding
Participants: CCL13, CCR5
Takes place in: plasma membrane
Evidence (PubMed): 10477718

Reaction 19: Binding
Participants: ADRBK2 (GRK3), CCR5
Takes place in: cytoplasm
Evidence (PubMed): 10085131

Reaction 20: Binding
Participants: CCR5, CCL8
Takes place in: plasma membrane
Evidence (PubMed): 10477718

Reaction 21: Binding
Participants: STAT1
Takes place in: Nucleus
Evidence (PubMed): 9417081

Reaction 22: Binding
Participants: JAK2, CCR5
Takes place in: cytoplasm
Evidence (PubMed): 11278738, 15251452

Reaction 23: Transport
CCR5 [plasma membrane] -> CCR5 [Endosome]
Evidence (PubMed): 11448957, 11861332, 10085131, 16844091

Reaction 24: Binding
Participants: GNAI2, CCR5
Takes place in: cytoplasm
Evidence (PubMed): 15251452

Reaction 25: Binding
Participants: PSMA5, CCR5
Takes place in: cytoplasm
Evidence (PubMed): 11877445

Reaction 26: Binding
Participants: CCL14, CCR5
Takes place in: extracellular region
Evidence (PubMed): 19553544

Reaction 27: Binding
Participants: CCL4, CCR5
Takes place in: extracellular region
Evidence (PubMed): 10477718

Reaction 28: Binding
Participants: CCL5, CCR5
Takes place in: plasma membrane
Evidence (PubMed): 10477718

Reaction 29: Binding
Participants: GRB2, PTPN6
Takes place in: cytoplasm
Evidence (PubMed): 10747947

Reaction 30: Binding
Participants: SYK, GRB2
Takes place in: cytoplasm
Evidence (PubMed): 10747947

Reaction 31: Binding
Participants: CCL7, CCR5
Takes place in: plasma membrane
Evidence (PubMed): 10477718

Reaction 32: Binding
Participants: STAT5B, CCR5
Takes place in: cytoplasm
Evidence (PubMed): 10037796

Reaction 33: Binding
Participants: STAT1, CCR5
Takes place in: cytoplasm
Evidence (PubMed): 14674010

Reaction 34: Binding
Participants: PXN, PTK2B
Takes place in: cytoplasm
Evidence (PubMed): 9446638

Reaction 35: Binding
Participants: AFP, CCR5
Takes place in: extracellular region
Evidence (PubMed): 12176010

Reaction 36: Binding
Participants: STAT3, CCR5
Takes place in: cytoplasm
Evidence (PubMed): 14674010

Reaction 37: Transport
ARRB2 [cytoplasm] -> ARRB2 [plasma membrane]
Evidence (PubMed): 12065593, 16144840

Reaction 38: Binding
Participants: CCL2, CCR5
Takes place in: plasma membrane
Evidence (PubMed): 10477718

Reaction 39: Binding
Participants: CCL26, CCR5
Takes place in: extracellular region
Evidence (PubMed): 15039444

Reaction 40: Binding
Participants: STAT5A, CCR5
Takes place in: cytoplasm
Evidence (PubMed): 10037796

Reaction 41: Binding
Participants: CCR5, PTK2
Takes place in: cytoplasm
Evidence (PubMed): 10037796

Reaction 42: Phosphorylation
PAX -> PAX {phosphorylated}
Takes place in: cytoplasm

Reaction 43: Phosphorylation
CHUK -> CHUK {phosphorylated}
Takes place in: cytoplasm

Reaction 44: Phosphorylation
MAPK14 -> MAPK14 {phosphorylated}
Takes place in: cytoplasm

Reaction 45: Phosphorylation
PTPN6 -> PTPN6 {phosphorylated}
Takes place in: cytoplasm

Reaction 46: Phosphorylation
STAT1 -> STAT1 {phosphorylated}
Takes place in: Nucleus

Reaction 47: Phosphorylation
PTPN11 -> PTPN11 {phosphorylated}
Takes place in: cytoplasm

Reaction 48: Phosphorylation
PIK3R1 -> PIK3R1 {phosphorylated}
Takes place in: cytoplasm

Reaction 49: Phosphorylation
MAPK1 -> MAPK1 {phosphorylated}
Takes place in: cytoplasm

Reaction 50: Phosphorylation
CCR5 -> CCR5 {O-phospho-serine at 337, O-phospho-serine at 336, O-phospho-serine at 342, O-phospho-serine at 349}
Takes place in: cytoplasm

Reaction 51: Phosphorylation
IKBKB -> IKBKB {phosphorylated}
Takes place in: cytoplasm

Reaction 52: Phosphorylation
MAPK3 -> MAPK3 {O4'-phospho-tyrosine at 204, O-phospho-threonine at 202}
Takes place in: cytoplasm

Reaction 53: Phosphorylation
JAK1 -> JAK1 {phosphorylated}
Takes place in: cytoplasm

Reaction 54: Phosphorylation
CFL1 -> CFL1 {phosphorylated}
Takes place in: cytoplasm

Reaction 55: Phosphorylation
RELA -> RELA {phosphorylated}
Takes place in: cytoplasm

Reaction 56: Phosphorylation
STAT3 -> STAT3 {phosphorylated}
Takes place in: Nucleus

Reaction 57: Phosphorylation
JAK2 -> JAK2 {phosphorylated}
Takes place in: cytoplasm

Reaction 58: Phosphorylation
STAT5A -> STAT5A {phosphorylated}
Takes place in: cytoplasm

Reaction 59: Phosphorylation
SYK -> SYK {phosphorylated}
Takes place in: cytoplasm
Catalyst: SYK
Evidence (PubMed): 10747947

Reaction 60: Phosphorylation
NFKBIA -> NFKBIA {phosphorylated}
Takes place in: cytoplasm

Reaction 61: Phosphorylation
AKT1 -> AKT1 {O-phospho-serine at 473}
Takes place in: cytoplasm

Reaction 62: Phosphorylation
JAK3 -> JAK3 {phosphorylated}
Takes place in: cytoplasm

Reaction 63: Phosphorylation
PTK2B -> PTK2B {phosphorylated}
Takes place in: cytoplasm
Catalyst: PTK2B
Evidence (PubMed): 9446638

Participating genes (47): AFP, AKT1, ARRB1, ARRB2, C5AR1, CCL11, CCL13, CCL14, CCL2, CCL26, CCL3, CCL4, CCL5, CCL7, CCL8, CCR5, CD4, CFL1, CHUK, GNAI1, GNAI2, GNAI3, GRB2, GRK2, GRK3, IKBKB, JAK1, JAK2, JAK3, LCK, MAPK1, MAPK14, MAPK3, NFKBIA, PIK3R1, PSMA5, PTK2, PTK2B, PTPN11, PTPN6, PXN, RELA, STAT1, STAT3, STAT5A, STAT5B, SYK
Mus musculus genes: PAX